Automatic matches of the figure's words to Homo sapiens gene names (unchecked): SHH, DHH, IHH, SMO, SUFU, DYRK1B, SRF
Automatic matches of the figure's words to Mus musculus gene names (unchecked): Shh, Dhh, Ihh, Smo, Sufu, Dyrk1b, Srf, ras

Caption: Mechanisms of resistance to SMO inhibitors, including: (1) genetic mutations including SMO mutation, loss of SUFU, and amplification of GLI or Hh target genes; (2) activation of non-canonical Hh pathway; and (3) loss of primary cilia. The black arrows indicate the canonical Hh pathway, and the red arrow indicates the non-canonical Hh pathway.
Paper: Hedgehog Pathway Inhibitors as Targeted Cancer Therapy and Strategies to Overcome Drug Resistance. Ngoc Minh Nguyen, et al. Int J Mol Sci. 2022 Feb;23(3):1733. PMC8835893, F5
Pathway figure: Hedgehog Pathway Inhibitors as Targeted Cancer Therapy and Strategies to Overcome Drug Resistance
